Reactions with no subsystem in Scheffersomyces stipitis (part 1 of 8)
Subsystem of Caspeta2012 - Genome-scale metabolic network of Pichia stipitis (iSS884) (BioModels MODEL1507180022), a genome-scale metabolic model of Scheffersomyces stipitis. It holds 1086 reactions and 806 genes.

1. tryparedoxin:hydroperoxide oxidoreductase
   Tryparedoxin + ROOH_HO2R → Tryparedoxin disulfide + ROH_HOR + H2O_H2O  (cytosol)
   Genes: PICST_73480 or PICST_77026 or PICST_70431

2. 1-Acyl-sn-glycero-3-phosphocholine acylhydrolase
   1-Acyl-sn-glycero-3-phosphocholine_C9H20NO7PR + H2O_H2O → 0.1265 (9Z,12Z,15Z)-Octadecatrienoic acid_C18H30O2 + 0.167 Hexadecanoic acid_C16H32O2 + 0.0305 Octadecanoic acid_C18H36O2 + 0.3415 (9Z)-Octadecenoic acid_C18H34O2 + 0.293 (9Z,12Z)-Octadecadienoic acid_C18H32O2 + sn-glycero-3-Phosphocholine_C8H21NO6P  (cytosol)

3. Oxidoreductases
   2 NADPH_C21H30N7O17P3 + Oxygen_O2 + (9Z,12Z,15Z)-Octadecatrienoic acid_C18H30O2 → NADP+_C21H29N7O17P3 + (6Z,9Z,12Z,15Z)-Octadecatetraenoic acid_C18H28O2 + 2 H2O_H2O  (cytosol)
   Genes: PICST_72518 or PICST_81126

4. Ethanol:NAD+ oxidoreductase
   Ethanol_C2H6O + NADP+_C21H29N7O17P3 ⇌ Acetaldehyde_C2H4O + NADPH_C21H30N7O17P3 + H+_H  (cytosol)
   Genes: PICST_31312 or PICST_45137 or PICST_29079 or PICST_31312 or PICST_34588 or PICST_45137 or PICST_88760

5. Ethanol:NAD+ oxidoreductase
   Ethanol_C2H6O + NAD+_C21H28N7O14P2 ⇌ Acetaldehyde_C2H4O + NADH_C21H29N7O14P2 + H+_H  (cytosol)
   Genes: PICST_31312 or PICST_45137

6. Acetaldehyde:NAD+ oxidoreductase
   Acetaldehyde_C2H4O + H2O_H2O + NAD+_C21H28N7O14P2 → Acetate_C2H4O2 + NADH_C21H29N7O14P2 + H+_H  (cytosol)
   Genes: PICST_29563

7. Acetate:CoA ligase (AMP-forming)
   Acetate_C2H4O2 + ATP_C10H16N5O13P3 + CoA_C21H36N7O16P3S → AMP_C10H14N5O7P + Diphosphate_P2H4O7 + Acetyl-CoA_C23H38N7O17P3S  (cytosol)
   Genes: PICST_79135 and PICST_89873

8. AMP:diphosphate phospho-D-ribosyltransferase
   5-Phospho-alpha-D-ribose 1-diphosphate_C5H13O14P3 + Adenine_C5H5N5 ⇌ AMP_C10H14N5O7P + Diphosphate_P2H4O7  (cytosol)
   Genes: PICST_29461

9. ATP:adenosine 5'-phosphotransferase
   Adenosine_C10H13N5O4 + ATP_C10H16N5O13P3 ⇌ AMP_C10H14N5O7P + ADP_C10H15N5O10P2  (cytosol)
   Genes: PICST_57331

10. ATP:D-ribose-5-phosphate diphosphotransferase
   D-Ribose 5-phosphate_C5H11O8P + ATP_C10H16N5O13P3 ⇌ AMP_C10H14N5O7P + 5-Phospho-alpha-D-ribose 1-diphosphate_C5H13O14P3  (cytosol)
   Genes: PICST_34307 or PICST_65580 or PICST_66107 or PICST_78248

11. AMP aminohydrolase
   AMP_C10H14N5O7P + H2O_H2O → NH3_NH3 + IMP_C10H13N4O8P  (cytosol)
   Genes: PICST_40926

12. L-Glutamate:NADP+ oxidoreductase (deaminating)
   NADPH_C21H30N7O17P3 + 2-Oxoglutarate_C5H6O5 + NH3_NH3 + H+_H → NADP+_C21H29N7O17P3 + L-Glutamate_C5H9NO4 + H2O_H2O  (cytosol)
   Genes: PICST_82969

13. (3R)-3-Hydroxybutanoyl-[acyl-carrier protein]:NADP+ oxidoreductase
   NADP+_C21H29N7O17P3 + (3R)-3-Hydroxybutanoyl-[acyl-carrier protein]_C4H7O2SR ⇌ NADPH_C21H30N7O17P3 + Acetoacetyl-[acp]_C4H5O2SR + H+_H  (cytosol)
   Genes: (PICST_80966 and PICST_85125) or PICST_32277

14. Oxidoreductases
   NADPH_C21H30N7O17P3 + Uridine_C9H12N2O6 + H+_H → NADP+_C21H29N7O17P3 + 3,4-dihydrouridine  (cytosol)

15. (3R)-3-Hydroxyoctanoyl-[acyl-carrier-protein]:NADP+ oxidoreductase
   NADP+_C21H29N7O17P3 + (3R)-3-Hydroxyoctanoyl-[acyl-carrier protein]_C8H15O2SR ⇌ NADPH_C21H30N7O17P3 + 3-Oxooctanoyl-[acp]_C8H13O2SR + H+_H  (cytosol)
   Genes: (PICST_80966 and PICST_85125) or PICST_32277

16. 3-Eicosanoyl-CoA reductase
   NADPH_C21H30N7O17P3 + 3-Eicosanoyl-CoA + H+_H → NADP+_C21H29N7O17P3 + 3-Hydroxyeicosanoyl-CoA  (cytosol)

17. (3R)-3-Hydroxydecanoyl-[acyl-carrier-protein]:NADP+ oxidoreductase
   NADP+_C21H29N7O17P3 + (3R)-3-Hydroxydecanoyl-[acyl-carrier protein]_C10H19O2SR ⇌ NADPH_C21H30N7O17P3 + 3-Oxodecanoyl-[acp]_C10H17O2SR  (cytosol)
   Genes: (PICST_80966 and PICST_85125) or PICST_32277

18. 3-Docosanoyl-CoA reductase
   NADPH_C21H30N7O17P3 + 3-Docosanoyl-CoA + H+_H → NADP+_C21H29N7O17P3 + 3-Hydroxydocosanoyl-CoA  (cytosol)

19. (3R)-3-Hydroxydodecanoyl-[acyl-carrier-protein]:NADP+ oxidoreductase
   NADP+_C21H29N7O17P3 + (R)-3-Hydroxydodecanoyl-[acp]_C12H23O2SR ⇌ NADPH_C21H30N7O17P3 + 3-Oxododecanoyl-[acp]_C12H21O2SR + H+_H  (cytosol)
   Genes: (PICST_80966 and PICST_85125) or PICST_32277

20. 3-Docosanoyl-CoA reductase
   NADPH_C21H30N7O17P3 + 3-Tetracosanoyl-CoA + H+_H → NADP+_C21H29N7O17P3 + 3-Hydroxytetracosanoyl-CoA  (cytosol)

21. (3R)-3-Hydroxytetradecanoyl-[acyl-carrier-protein]:NADP+
   NADP+_C21H29N7O17P3 + (3R)-3-Hydroxytetradecanoyl-[acyl-carrier protein]_C14H27O2SR ⇌ NADPH_C21H30N7O17P3 + 3-Oxotetradecanoyl-[acp]_C14H25O2SR + H+_H  (cytosol)
   Genes: (PICST_80966 and PICST_85125) or PICST_32277

22. 3-Docosanoyl-CoA reductase
   NADPH_C21H30N7O17P3 + 3-Hexacosanoyl-CoA + H+_H → NADP+_C21H29N7O17P3 + 3-Hydroxyhexacosanoyl-CoA  (cytosol)

23. (3R)-3-Hydroxypalmitoyl-[acyl-carrier-protein]:NADP+ oxidoreductase
   NADP+_C21H29N7O17P3 + (3R)-3-Hydroxypalmitoyl-[acyl-carrier protein]_C16H31O2SR ⇌ NADPH_C21H30N7O17P3 + 3-Oxohexadecanoyl-[acp]_C16H29O2SR + H+_H  (cytosol)
   Genes: (PICST_80966 and PICST_85125) or PICST_32277

24. 3-oxoacyl-[acyl-carrier-protein] reductase
   NADPH_C21H30N7O17P3 + 3-Oxostearoyl-[acp]_C18H33O2SR + H+_H ⇌ NADP+_C21H29N7O17P3 + 3-Hydroxyoctadecanoyl-[acp]_C18H35O2SR  (cytosol)
   Genes: (PICST_80966 and PICST_85125) or PICST_32277

25. (3R)-3-Hydroxyhexanoyl-[acyl-carrier-protein]:NADP+ oxidoreductase
   NADP+_C21H29N7O17P3 + (R)-3-Hydroxyhexanoyl-[acp]_C6H11O2SR ⇌ NADPH_C21H30N7O17P3 + 3-Oxohexanoyl-[acp]_C6H9O2SR + H+_H  (cytosol)
   Genes: (PICST_80966 and PICST_85125) or PICST_32277

26. 1-acylglycerone phosphate reductase
   NADPH_C21H30N7O17P3 + Acylglycerone phosphate_C4H6O7PR + H+_H → NADP+_C21H29N7O17P3 + 1-Acyl-sn-glycerol 3-phosphate_C4H8O7PR  (cytosol)
   Genes: PICST_54648 or PICST_85576

27. sterol-4alpha-carboxylate 3-dehydrogenase (decarboxylating)
   NADP+_C21H29N7O17P3 + 4alpha-Methylzymosterol-4-carboxylate_C29H46O3 → CO2_CO2 + NADPH_C21H30N7O17P3 + H+_H + 3-Keto-4-methylzymosterol_C28H44O  (cytosol)
   Genes: PICST_71224

28. (S)-malate:NAD+ oxidoreductase (decarboxylating)
   NAD+_C21H28N7O14P2 + (S)-Malate_C4H6O5 ⇌ CO2_CO2 + NADH_C21H29N7O14P2 + H+_H + Pyruvate_C3H4O3  (cytosol)

29. (1R,2S)-1-hydroxybutane-1,2,4-tricarboxylate:NAD+ oxidoreductase
   Oxaloglutarate_C7H8O7 ⇌ CO2_CO2 + 2-Oxoadipate_C6H8O5  (cytosol)
   Genes: PICST_50442

30. L-Proline,2-oxoglutarate:oxygen oxidoreductase (4-hydroxylating)
   2-Oxoglutarate_C5H6O5 + Oxygen_O2 + L-Proline_C5H9NO2 ⇌ CO2_CO2 + Succinate_C4H6O4 + trans-4-Hydroxy-L-proline_C5H9NO3  (cytosol)

31. (S)-ureidoglycolate amidohydrolase (decarboxylating)
   (-)-Ureidoglycolate_C3H6N2O4 + H2O_H2O ⇌ CO2_CO2 + 2 NH3_NH3 + Glyoxylate_C2H2O3  (cytosol)
   Genes: PICST_43701

32. 2-oxo-acid carboxy-lyase (aldehyde-forming)
   Pyruvate_C3H4O3 ⇌ CO2_CO2 + Acetaldehyde_C2H4O  (cytosol)
   Genes: PICST_62095 or PICST_64926 or PICST_86443

33. 1-(5-Phospho-D-ribosyl)-5-amino-4-imidazolecarboxylate carboxy-lyase
   1-(5-Phospho-D-ribosyl)-5-amino-4-imidazolecarboxylate_C9H14N3O9P ⇌ CO2_CO2 + Aminoimidazole ribotide_C8H14N3O7P  (cytosol)
   Genes: PICST_81265

34. (3S)-3-Methyl-2-oxopentanoate carboxy-lyase
   (S)-3-Methyl-2-oxopentanoic acid_C6H10O3 ⇌ CO2_CO2 + 2-Methylbutanal_C5H10O  (cytosol)

35. Urea:carbon-dioxide ligase (ADP-forming)
   CO2_CO2 + Urea_CH4N2O + ATP_C10H16N5O13P3 → Urea-1-carboxylate_C2H4N2O3 + ADP_C10H15N5O10P2 + Orthophosphate_H3PO4  (cytosol)
   Genes: PICST_28452

36. urea-1-carboxylate amidohydrolase
   Urea-1-carboxylate_C2H4N2O3 + H2O_H2O → 2 CO2_CO2 + 2 NH3_NH3  (cytosol)
   Genes: PICST_28452

37. Carbon-dioxide:ammonia ligase
   CO2_CO2 + L-Glutamine_C5H10N2O3 + 2 ATP_C10H16N5O13P3 + H2O_H2O → L-Glutamate_C5H9NO4 + Carbamoyl phosphate_CH4NO5P + 2 ADP_C10H15N5O10P2 + Orthophosphate_H3PO4  (cytosol)
   Genes: PICST_50410 or PICST_90563

38. L-Glutamate:NAD+ oxidoreductase (deaminating)
   L-Glutamate_C5H9NO4 + H2O_H2O + NAD+_C21H28N7O14P2 → 2-Oxoglutarate_C5H6O5 + NH3_NH3 + NADH_C21H29N7O14P2 + H+_H  (cytosol)
   Genes: PICST_78004

39. EctD
   2-Oxoglutarate_C5H6O5 + Oxygen_O2 + L-Ectoine_C6H10N2O2 → CO2_CO2 + Succinate_C4H6O4 + 5-Hydroxyectoine_C6H10N2O3  (cytosol)

40. hydrogen-carbonate:L-glutamine amido-ligase (ADP-forming,
   CO2_CO2 + L-Glutamine_C5H10N2O3 + 2 ATP_C10H16N5O13P3 + H2O_H2O → L-Glutamate_C5H9NO4 + Carbamoyl phosphate_CH4NO5P + 2 ADP_C10H15N5O10P2 + Orthophosphate_H3PO4  (cytosol)
   Genes: PICST_28533 or PICST_50410 or PICST_90563

41. N6-(L-1,3-Dicarboxypropyl)-L-lysine:NADP+ oxidoreductase
   NADPH_C21H30N7O17P3 + L-Glutamate_C5H9NO4 + L-2-Aminoadipate 6-semialdehyde_C6H11NO3 + H+_H ⇌ NADP+_C21H29N7O17P3 + N6-(L-1,3-Dicarboxypropyl)-L-lysine_C11H20N2O6 + H2O_H2O  (cytosol)
   Genes: PICST_70210

42. 5-amino-6-(5-phosphoribitylamino)uracil:NADP+ 1'-oxidoreductase
   NADP+_C21H29N7O17P3 + 5-Amino-6-(5'-phosphoribitylamino)uracil_C9H17N4O9P → NADPH_C21H30N7O17P3 + H+_H + 5-Amino-6-(5'-phosphoribosylamino)uracil_C9H15N4O9P  (cytosol)
   Genes: PICST_53707

43. 1-Palmitoylglycerol-3-phosphate:NADP+ oxidoreductase
   NADPH_C21H30N7O17P3 + Palmitoylglycerone phosphate_C19H37O7P + H+_H → NADP+_C21H29N7O17P3 + 1-Palmitoylglycerol 3-phosphate_C19H39O7P  (cytosol)
   Genes: PICST_54648 or PICST_85576

44. 6-phospho-D-gluconate:NADP+ 2-oxidoreductase (decarboxylating)
   NADP+_C21H29N7O17P3 + 6-Phospho-D-gluconate_C6H13O10P → CO2_CO2 + NADPH_C21H30N7O17P3 + D-Ribulose 5-phosphate_C5H11O8P + H+_H  (cytosol)
   Genes: PICST_69500

45. Pyruvate:carbon-dioxide ligase (ADP-forming)
   CO2_CO2 + ATP_C10H16N5O13P3 + Pyruvate_C3H4O3 → ADP_C10H15N5O10P2 + Orthophosphate_H3PO4 + Oxaloacetate_C4H4O5  (cytosol)
   Genes: PICST_90975

46. 2'-Deoxyadenosine 5'-diphosphate:oxidized-thioredoxin
   Thioredoxin_C10H14N4O4S2R4 + ADP_C10H15N5O10P2 → dADP_C10H15N5O9P2 + Thioredoxin disulfide_C10H12N4O4S2R4 + H2O_H2O  (cytosol)
   Genes: PICST_29856 and PICST_70259 and PICST_75662

47. ATP:dAMP phosphotransferase
   dAMP_C10H14N5O6P + ATP_C10H16N5O13P3 ⇌ dADP_C10H15N5O9P2 + ADP_C10H15N5O10P2  (cytosol)
   Genes: PICST_63834 or PICST_65737 or PICST_90609

48. ATP:dADP phosphotransferase
   dADP_C10H15N5O9P2 + ATP_C10H16N5O13P3 ⇌ dATP_C10H16N5O12P3 + ADP_C10H15N5O10P2  (cytosol)
   Genes: PICST_67856

49. Deoxyadenosine 5'-triphosphate:DNA deoxynucleotidyltransferase
   dATP_C10H16N5O12P3 ⇌ DNA + Diphosphate_P2H4O7  (cytosol)
   Genes: PICST_30658 and PICST_34043 and PICST_34779 and PICST_40682 and PICST_52157 and PICST_55030 and PICST_63206 and PICST_66970 and PICST_74461 and PICST_86981 and PICST_90280

50. Deoxyguanosine 5'-triphosphate:DNA deoxynucleotidyltransferase
   dGTP_C10H16N5O13P3 ⇌ DNA + Diphosphate_P2H4O7  (cytosol)
   Genes: PICST_30658 and PICST_34043 and PICST_34779 and PICST_40682 and PICST_52157 and PICST_55030 and PICST_63206 and PICST_66970 and PICST_74461 and PICST_86981 and PICST_90280

51. Deoxycytidine triphosphate:DNA deoxynucleotidyltransferase
   dCTP_C9H16N3O13P3 ⇌ DNA + Diphosphate_P2H4O7  (cytosol)
   Genes: PICST_30658 and PICST_34043 and PICST_34779 and PICST_40682 and PICST_52157 and PICST_55030 and PICST_63206 and PICST_66970 and PICST_74461 and PICST_86981 and PICST_90280

52. deoxythymidine triphosphate:DNA deoxynucleotidyltransferase
   dTTP_C10H17N2O14P3 ⇌ DNA + Diphosphate_P2H4O7  (cytosol)
   Genes: PICST_30658 and PICST_34043 and PICST_34779 and PICST_40682 and PICST_52157 and PICST_55030 and PICST_63206 and PICST_66970 and PICST_74461 and PICST_86981 and PICST_90280

53. Orotidine-5'-phosphate:diphosphate
   Orotidine 5'-phosphate_C10H13N2O11P + Diphosphate_P2H4O7 ⇌ 5-Phospho-alpha-D-ribose 1-diphosphate_C5H13O14P3 + Orotate_C5H4N2O4  (cytosol)
   Genes: PICST_90848

54. Nicotinate D-ribonucleotide:diphosphate phosphoribosyltransferase
   5-Phospho-alpha-D-ribose 1-diphosphate_C5H13O14P3 + Nicotinate_C6H5NO2 → Nicotinate D-ribonucleotide_C11H15NO9P + Diphosphate_P2H4O7  (cytosol)
   Genes: PICST_87669

55. ATP:nicotinamide-nucleotide adenylyltransferase
   ATP_C10H16N5O13P3 + Nicotinate D-ribonucleotide_C11H15NO9P → Deamino-NAD+_C21H27N6O15P2 + Diphosphate_P2H4O7  (cytosol)
   Genes: PICST_86133

56. Deamido-NAD+:L-glutamine amido-ligase (AMP-forming)
   L-Glutamine_C5H10N2O3 + ATP_C10H16N5O13P3 + H2O_H2O + Deamino-NAD+_C21H27N6O15P2 → AMP_C10H14N5O7P + L-Glutamate_C5H9NO4 + NAD+_C21H28N7O14P2 + Diphosphate_P2H4O7  (cytosol)
   Genes: PICST_40885

57. N6-(1,2-dicarboxyethyl)AMP AMP-lyase (fumarate-forming)
   N6-(1,2-Dicarboxyethyl)-AMP_C14H18N5O11P ⇌ AMP_C10H14N5O7P + Fumarate_C4H4O4  (cytosol)
   Genes: PICST_84718

58. Biomass formation
   0.078 AMP_C10H14N5O7P + 0.496 L-Alanine_C3H7NO2 + 0.447 L-Glutamate_C5H9NO4 + 0.1 L-Aspartate_C4H7NO4 + 0.1783 L-Arginine_C6H14N4O2 + 0.0719 L-Asparagine_C4H8N2O3 + 0.447 L-Glutamine_C5H10N2O3 + 0.0258 L-Ornithine_C5H12N2O2 + 0.141 L-Proline_C5H9NO2 + 0.2 L-Lysine_C6H14N2O2 + 0.186 Glycine_C2H5NO2 + 0.166 L-Valine_C5H11NO2 + 0.0799 L-Leucine_C6H13NO2 + 0.138 L-Isoleucine_C6H13NO2 + 0.0315 L-Phenylalanine_C9H11NO2 + 0.033 L-Tyrosine_C9H11NO3 + 0.1359 L-Serine_C3H7NO3 + 0.0483 L-Tryptophan_C11H12N2O2 + 0.128 L-Threonine_C4H9NO3 + 0.0415 L-Cysteine_C3H7NO2S + 0.1577 L-Methionine_C5H11NO2S + 0.05469 GMP_C10H14N5O8P + 0.0063 dGMP_C10H14N5O7P + 0.009 dAMP_C10H14N5O6P + 0.0781 UMP_C9H13N2O9P + 0.0545 CMP_C9H14N3O8P + 0.0063 dCMP_C9H14N3O7P + 0.009 dTMP_C10H15N2O8P + 0.0179 (9Z,12Z,15Z)-Octadecatrienoic acid_C18H30O2 + 0.143 L-Histidine_C6H9N3O2 + 0.0119 Hexadecanoic acid_C16H32O2 + 0.0029 Octadecanoic acid_C18H36O2 + 0.0043 (9Z)-Hexadecenoic acid_C16H30O2 + 0.0199 (9Z)-Octadecenoic acid_C18H34O2 + 0.0218 (9Z,12Z)-Octadecadienoic acid_C18H32O2 + 0.001 1,2-Diacyl-sn-glycerol 3-phosphate_C5H7O8PR2 + 0.001 Phosphatidylserine_C8H12NO10PR2 + 0.002 Cardiolipin_C13H18O17P2R4 + 0.064 Phosphatidylethanolamine_C7H12NO8PR2 + 39.92 ATP_C10H16N5O13P3 + 0.116 Phosphatidylcholine_C10H18NO8PR2 + 0.003 1-Phosphatidyl-D-myo-inositol_C11H17O13PR2 + 39.92 H2O_H2O + 0.002 Zymosterol_C27H44O + 0.0388 Ergosterol_C28H44O + 0.0007 Episterol_C28H46O + 0.0007 Fecosterol_C28H46O + 0.0002 Lanosterol_C30H50O + 1.798 1,3-beta-D-Glucan + 0.0102 alpha,alpha-Trehalose_C12H22O11 + 0.178 Glycogen_C24H42O21 → 39.92 ADP_C10H15N5O10P2 + 39.92 Orthophosphate_H3PO4 + Biomass  (cytosol)

59. ATP:S5-methyl-5-thio-D-ribose 1-phosphotransferase
   5-Methylthio-D-ribose_C6H12O4S + ATP_C10H16N5O13P3 ⇌ S-Methyl-5-thio-D-ribose 1-phosphate_C6H13O7PS + ADP_C10H15N5O10P2  (cytosol)

60. 5-Methylthio-5-deoxy-D-ribose-1-phosphate ketol-isomerase
   S-Methyl-5-thio-D-ribose 1-phosphate_C6H13O7PS → S-Methyl-5-thio-D-ribulose 1-phosphate_C6H13O7PS  (cytosol)
   Genes: PICST_40776

61. S-Methyl-5-thio-D-ribulose-1-phosphate hydro-lyase
   S-Methyl-5-thio-D-ribulose 1-phosphate_C6H13O7PS → 2,3-Diketo-5-methylthiopentyl-1-phosphate_C6H11O6PS + H2O_H2O  (cytosol)
   Genes: PICST_89976

62. 5-(methylthio)-2,3-dioxopentyl-phosphate phosphohydrolase (isomerizing)
   2,3-Diketo-5-methylthiopentyl-1-phosphate_C6H11O6PS + H2O_H2O → 1,2-Dihydroxy-5-(methylthio)pent-1-en-3-one_C6H10O3S + Orthophosphate_H3PO4  (cytosol)
   Genes: PICST_44113

63. 1,2-dihydroxy-5-(methylthio)pent-1-en-3-one:oxygen oxidoreductase
   Oxygen_O2 + 1,2-Dihydroxy-5-(methylthio)pent-1-en-3-one_C6H10O3S → Formate_CH2O2 + 4-Methylthio-2-oxobutanoic acid_C5H8O3S  (cytosol)
   Genes: PICST_37619

64. Formate:NAD+ oxidoreductase
   Formate_CH2O2 + NAD+_C21H28N7O14P2 → CO2_CO2 + NADH_C21H29N7O14P2  (cytosol)
   Genes: PICST_33765 or PICST_47526 or PICST_91526

65. Acetyl-CoA:carbon-dioxide ligase (ADP-forming)
   CO2_CO2 + ATP_C10H16N5O13P3 + Acetyl-CoA_C23H38N7O17P3S → Malonyl-CoA_C24H38N7O19P3S + ADP_C10H15N5O10P2 + Orthophosphate_H3PO4  (cytosol)

66. Stearoyl-CoA:malonyl-CoA C-acyltransferase
   Malonyl-CoA_C24H38N7O19P3S + Stearoyl-CoA_C39H70N7O17P3S → CO2_CO2 + 3-Eicosanoyl-CoA + CoA_C21H36N7O16P3S  (cytosol)
   Genes: PICST_20287 or PICST_80911

67. Spontaneous
   5-Hydroxy-2-oxo-4-ureido-2,5-dihydro-1H-imidazole-5-carboxylate_C5H6N4O5 + H+_H ⇌ CO2_CO2 + (R)(-)-Allantoin_C4H6N4O3  (cytosol)

68. S)(+)-Allantoin racemase
   (S)(+)-Allantoin_C4H6N4O3 ⇌ (R)(-)-Allantoin_C4H6N4O3  (cytosol)

69. 3-Oxopropanoate:NAD+ oxidoreductase (decarboxylating,
   3-Oxopropanoate_C3H4O3 + NAD+_C21H28N7O14P2 + CoA_C21H36N7O16P3S → CO2_CO2 + NADH_C21H29N7O14P2 + H+_H + Acetyl-CoA_C23H38N7O17P3S  (cytosol)
   Genes: PICST_80168

70. D-sorbitol-6-phosphate:NAD+ 2-oxidoreductase
   D-Sorbitol 6-phosphate_C6H15O9P + NAD+_C21H28N7O14P2 ⇌ beta-D-Fructose 6-phosphate_C6H13O9P + NADH_C21H29N7O14P2 + H+_H  (cytosol)
   Genes: PICST_86924

71. beta-D-Fructose 6-phosphate:D-glyceraldehyde-3-phosphate
   beta-D-Fructose 6-phosphate_C6H13O9P + D-Glyceraldehyde 3-phosphate_C3H7O6P ⇌ D-Xylulose 5-phosphate_C5H11O8P + D-Erythrose 4-phosphate_C4H9O7P  (cytosol)
   Genes: PICST_53327 or PICST_67105

72. Sedoheptulose-7-phosphate:D-glyceraldehyde-3-phosphate
   Sedoheptulose 7-phosphate_C7H15O10P + D-Glyceraldehyde 3-phosphate_C3H7O6P ⇌ D-Ribose 5-phosphate_C5H11O8P + D-Xylulose 5-phosphate_C5H11O8P  (cytosol)
   Genes: PICST_53327 or PICST_67105

73. D-ribose-5-phosphate aldose-ketose-isomerase
   D-Ribose 5-phosphate_C5H11O8P ⇌ D-Ribulose 5-phosphate_C5H11O8P  (cytosol)
   Genes: PICST_57049 and PICST_76151

74. D-ribulose 5-phosphate formate-lyase (L-3,4-dihydroxybutan-2-one
   D-Ribulose 5-phosphate_C5H11O8P → Formate_CH2O2 + 3,4-Dihydroxy-2-butanone 4-phosphate_C4H9O6P  (cytosol)
   Genes: PICST_65046

75. Formate:tetrahydrofolate ligase (ADP-forming)
   Formate_CH2O2 + Tetrahydrofolate_C19H23N7O6 + ATP_C10H16N5O13P3 → 10-Formyltetrahydrofolate_C20H23N7O7 + ADP_C10H15N5O10P2 + Orthophosphate_H3PO4  (cytosol)
   Genes: PICST_80013 or PICST_88119

76. 10-formyltetrahydrofolate:NADP+ oxidoreductase
   NADP+_C21H29N7O17P3 + 10-Formyltetrahydrofolate_C20H23N7O7 + H2O_H2O → CO2_CO2 + NADPH_C21H30N7O17P3 + Tetrahydrofolate_C19H23N7O6 + H+_H  (cytosol)

77. Sphinganine:NADP+ 3-oxidoreductase
   NADPH_C21H30N7O17P3 + 3-Dehydrosphinganine(C18:1) → NADP(+) + Sphinganine(C18:1)  (cytosol)
   Genes: PICST_36953

78. Sphinganine(C18:1), NADPH: oxygen oxidoreductase
   NADPH_C21H30N7O17P3 + Oxygen_O2 + H+_H + Sphinganine(C18:1) ⇌ NADP+_C21H29N7O17P3 + H2O_H2O + Phytosphingosine(C18:1)  (cytosol)
   Genes: PICST_54788

79. beta-D-Glucose:NADP+ 1-oxoreductase
   NADP+_C21H29N7O17P3 + beta-D-Glucose_C6H12O6 → NADPH_C21H30N7O17P3 + D-Glucono-1,5-lactone_C6H10O6 + H+_H  (cytosol)

80. sphinganine:NADP+ 3-oxidoreductase
   NADPH_C21H30N7O17P3 + 3-Dehydrosphinganine(C20:1) → NADP(+) + Sphinganine(C20:1)  (cytosol)
   Genes: PICST_36953

81. Sphinganine(C20:1), NADPH: oxygen oxidoreductase
   NADPH_C21H30N7O17P3 + Oxygen_O2 + H+_H + Sphinganine(C20:1) ⇌ NADP+_C21H29N7O17P3 + H2O_H2O + Phytosphingosine(C20:1)  (cytosol)
   Genes: PICST_54788

82. beta-D-Glucose-6-phosphate:NADP+ 1-oxoreductase
   NADP+_C21H29N7O17P3 + alpha-D-Glucose 6-phosphate_C6H13O9P → NADPH_C21H30N7O17P3 + D-Glucono-1,5-lactone 6-phosphate_C6H11O9P + H+_H  (cytosol)
   Genes: PICST_85065

83. Sphinganine:NADP+ 3-oxidoreductase
   NADPH_C21H30N7O17P3 + H+_H + 3-Dehydrosphinganine_C18H37NO2 → NADP+_C21H29N7O17P3 + Sphinganine_C18H39NO2  (cytosol)
   Genes: PICST_36953

84. ERG5
   NADP+_C21H29N7O17P3 + 5,7,24(28)-Ergostatrienol_C28H44O → NADPH_C21H30N7O17P3 + H+_H + Ergosta-5,7,22,24(28)-tetraen-3beta-ol_C28H42O  (cytosol)
   Genes: PICST_73043

85. (R)-Pantoate:NADP+ 2-oxidoreductase
   NADPH_C21H30N7O17P3 + 2-Dehydropantoate_C6H10O4 + H+_H → NADP+_C21H29N7O17P3 + (R)-Pantoate_C6H12O4  (cytosol)
   Genes: PICST_54699

86. acyl-[acyl-carrier-protein] desaturase
   NADPH_C21H30N7O17P3 + Oxygen_O2 + Hexadecanoyl-[acp]_C16H31OSR ⇌ NADP+_C21H29N7O17P3 + Hexadecenoyl-[acyl-carrier protein]_C16H29OSR + 2 H2O_H2O  (cytosol)
   Genes: PICST_48736 or PICST_70693

87. Ferredoxin:NADP+ oxidoreductase
   NADP+_C21H29N7O17P3 + 2 Reduced ferredoxin + H+_H ⇌ NADPH_C21H30N7O17P3 + 2 Oxidized ferredoxin  (cytosol)
   Genes: PICST_52035

88. Glycerol:NADP+ oxidoreductase
   NADPH_C21H30N7O17P3 + D-Glyceraldehyde_C3H6O3 + H+_H → NADP+_C21H29N7O17P3 + Glycerol_C3H8O3  (cytosol)
   Genes: PICST_48452 or PICST_31015 or PICST_63050 or PICST_88249

89. Succinate-semialdehyde:NADP+ oxidoreductase
   NADP+_C21H29N7O17P3 + Succinate semialdehyde_C4H6O3 + H2O_H2O ⇌ NADPH_C21H30N7O17P3 + Succinate_C4H6O4 + H+_H  (cytosol)
   Genes: PICST_40468 or PICST_44169 or PICST_57266

90. Xylitol:NADP+ oxidoreductase
   NADPH_C21H30N7O17P3 + H+_H + D-Xylose → NADP+_C21H29N7O17P3 + Xylitol  (cytosol)
   Genes: PICST_89614

91. Prephenate:NADP+ oxidoreductase(decarboxylating)
   NADP+_C21H29N7O17P3 + Prephenate_C10H10O6 → CO2_CO2 + NADPH_C21H30N7O17P3 + 3-(4-Hydroxyphenyl)pyruvate_C9H8O4 + H+_H  (cytosol)
   Genes: PICST_52223

92. cis-3,4-leucopelargonidin:NADP+ 4-oxidoreductase
   NADPH_C21H30N7O17P3 + Dihydrokaempferol_C15H12O6 + H+_H → NADP+_C21H29N7O17P3 + cis-3,4-Leucopelargonidin_C15H14O6  (cytosol)
   Genes: PICST_48452 or PICST_31015 or PICST_63050 or PICST_88249

93. lanosterol delta24-reductase
   NADPH_C21H30N7O17P3 + H+_H + 5alpha-Cholest-7-en-3beta-ol_C27H46O ⇌ NADP+_C21H29N7O17P3 + 24,25-Dihydrolanosterol_C30H52O  (cytosol)

94. delta24-sterol reductase
   NADPH_C21H30N7O17P3 + H+_H + Zymosterol_C27H44O ⇌ NADP+_C21H29N7O17P3 + 5alpha-Cholest-8-en-3beta-ol_C27H46O  (cytosol)

95. Hexanoyl-[acyl-carrier protein]:malonyl-CoA
   NADP+_C21H29N7O17P3 + Hexanoyl-[acp]_C6H11OSR ⇌ NADPH_C21H30N7O17P3 + trans-Hex-2-enoyl-[acp]_C6H9OSR + H+_H  (cytosol)
   Genes: PICST_80966 and PICST_85125

96. Shikimate:NADP+ 3-oxidoreductase
   NADPH_C21H30N7O17P3 + 3-Dehydroshikimate_C7H8O5 + H+_H → NADP+_C21H29N7O17P3 + Shikimate_C7H10O5  (cytosol)
   Genes: PICST_89141

97. Octanoyl-[acyl-carrier protein]:malonyl-CoA
   NADP+_C21H29N7O17P3 + Octanoyl-[acp]_C8H15OSR ⇌ NADPH_C21H30N7O17P3 + trans-Oct-2-enoyl-[acp]_C8H13OSR + H+_H  (cytosol)
   Genes: PICST_80966 and PICST_85125

98. 4alpha-methylzymosterol:NADP+ 3-oxidoreductase
   NADPH_C21H30N7O17P3 + H+_H + 3-Keto-4-methylzymosterol_C28H44O → NADP+_C21H29N7O17P3 + 4alpha-Methylzymosterol_C28H46O  (cytosol)
   Genes: PICST_61325

99. Decanoyl-[acyl-carrier protein]:malonyl-CoA
   NADP+_C21H29N7O17P3 + Decanoyl-[acp]_C10H19OSR ⇌ NADPH_C21H30N7O17P3 + trans-Dec-2-enoyl-[acp]_C10H17OSR + H+_H  (cytosol)
   Genes: PICST_80966 and PICST_85125

100. L-homoserine:NADP+ oxidoreductase
   NADPH_C21H30N7O17P3 + L-Aspartate 4-semialdehyde_C4H7NO3 + H+_H → NADP+_C21H29N7O17P3 + L-Homoserine_C4H9NO3  (cytosol)
   Genes: PICST_57619

101. Dodecanoyl-[acyl-carrier protein]:malonyl-CoA
   NADP+_C21H29N7O17P3 + Dodecanoyl-[acyl-carrier protein]_C12H23OSR ⇌ NADPH_C21H30N7O17P3 + trans-Dodec-2-enoyl-[acp]_C12H21OSR + H+_H  (cytosol)
   Genes: PICST_80966 and PICST_85125

102. (R)-Mevalonate:NADP+ oxidoreductase (CoA acylating)
   2 NADPH_C21H30N7O17P3 + 2 H+_H + (S)-3-Hydroxy-3-methylglutaryl-CoA_C27H44N7O20P3S → 2 NADP+_C21H29N7O17P3 + (R)-Mevalonate_C6H12O4 + CoA_C21H36N7O16P3S  (cytosol)
   Genes: PICST_72872

103. Tetradecanoyl-[acyl-carrier protein]:malonyl-CoA
   NADP+_C21H29N7O17P3 + Tetradecanoyl-[acp]_C14H27OSR ⇌ NADPH_C21H30N7O17P3 + trans-Tetradec-2-enoyl-[acp]_C14H25OSR + H+_H  (cytosol)
   Genes: PICST_80966 and PICST_85125

104. L-Kynurenine:2-oxoglutarate aminotransferase
   NADPH_C21H30N7O17P3 + Oxygen_O2 + H+_H + Sphinganine_C18H39NO2 → NADP+_C21H29N7O17P3 + H2O_H2O + Phytosphingosine_C18H39NO3  (cytosol)
   Genes: PICST_77904

105. Hexadecanoyl-[acyl-carrier protein]:malonyl-CoA
   NADP+_C21H29N7O17P3 + Hexadecanoyl-[acp]_C16H31OSR ⇌ NADPH_C21H30N7O17P3 + trans-Hexadec-2-enoyl-[acp]_C16H29OSR + H+_H  (cytosol)
   Genes: PICST_80966 and PICST_85125

106. Lanosterol,NADPH:oxygen oxidoreductase (14-methyl cleaving)
   3 NADPH_C21H30N7O17P3 + 3 Oxygen_O2 + 3 H+_H + Lanosterol_C30H50O → 3 NADP+_C21H29N7O17P3 + Formate_CH2O2 + 4 H2O_H2O + 4,4-Dimethyl-5alpha-cholesta-8,14,24-trien-3beta-ol_C29H46O  (cytosol)
   Genes: PICST_63421

107. Oxidoreductases
   NADPH_C21H30N7O17P3 + (2E)-Octadecenoyl-[acp]_C18H33OSR + H+_H ⇌ NADP+_C21H29N7O17P3 + Octadecanoyl-[acyl-carrier protein]_C18H35OSR  (cytosol)
   Genes: PICST_80966 and PICST_85125

108. Butyryl-[acyl-carrier protein]:malonyl-CoA
   NADP+_C21H29N7O17P3 + Butyryl-[acp]_C4H7OSR ⇌ NADPH_C21H30N7O17P3 + But-2-enoyl-[acyl-carrier protein]_C4H5OSR + H+_H  (cytosol)
   Genes: PICST_39084 or PICST_34892 or PICST_53084

109. methylsterol monooxygenase
   3 NADPH_C21H30N7O17P3 + 3 Oxygen_O2 + 3 H+_H + 14-Demethyllanosterol_C29H48O → 3 NADP+_C21H29N7O17P3 + 4 H2O_H2O + 4alpha-Methylzymosterol-4-carboxylate_C29H46O3  (cytosol)
   Genes: PICST_78360

110. ERG3
   NADP+_C21H29N7O17P3 + Episterol_C28H46O → NADPH_C21H30N7O17P3 + H+_H + 5,7,24(28)-Ergostatrienol_C28H44O  (cytosol)

111. L-Kynurenine,NADPH:oxygen oxidoreductase (3-hydroxylating)
   NADPH_C21H30N7O17P3 + Oxygen_O2 + L-Kynurenine_C10H12N2O3 + H+_H → NADP+_C21H29N7O17P3 + 3-Hydroxy-L-kynurenine_C10H12N2O4 + H2O_H2O  (cytosol)
   Genes: PICST_40545

112. 5,10-methylenetetrahydrofolate:NAD+ oxidoreductase
   NADP+_C21H29N7O17P3 + 5,10-Methylenetetrahydrofolate_C20H23N7O6 ⇌ NADPH_C21H30N7O17P3 + 5,10-Methenyltetrahydrofolate_C20H22N7O6  (cytosol)
   Genes: PICST_73792 or PICST_80013 or PICST_88119

113. acyl-[acyl-carrier-protein] desaturase
   NADPH_C21H30N7O17P3 + Oxygen_O2 + (9Z)-Octadecenoyl-[acp] → NADP+_C21H29N7O17P3 + (9Z,12Z)-Octadecadienoyl-[acp] + 2 H2O_H2O  (cytosol)
   Genes: PICST_48736 or PICST_70693

114. 5,6,7,8-Tetrahydrofolate:NADP+ oxidoreductase
   NADP+_C21H29N7O17P3 + Tetrahydrofolate_C19H23N7O6 ⇌ NADPH_C21H30N7O17P3 + Dihydrofolate_C19H21N7O6 + H+_H  (cytosol)
   Genes: PICST_60284 or PICST_38512

115. acyl-[acyl-carrier-protein] desaturase
   NADPH_C21H30N7O17P3 + Oxygen_O2 + (9Z,12Z)-Octadecadienoyl-[acp] → NADP+_C21H29N7O17P3 + (9Z,12Z,15Z)-Octadecatrienoyl-[acp] + 2 H2O_H2O  (cytosol)
   Genes: PICST_48736 or PICST_70693

116. NADPH2:quinone oxidoreductase
   NADPH_C21H30N7O17P3 + 2 Quinone_C6H4O2 + H+_H ⇌ NADP+_C21H29N7O17P3 + 2 Semiquinone  (cytosol)

117. NADPH:oxidized-thioredoxin oxidoreductase
   NADP+_C21H29N7O17P3 + Thioredoxin_C10H14N4O4S2R4 ⇌ NADPH_C21H30N7O17P3 + Thioredoxin disulfide_C10H12N4O4S2R4 + H+_H  (cytosol)
   Genes: PICST_59792

118. Squalene,hydrogen-donor:oxygen oxidoreductase (2,3-epoxidizing)
   NADPH_C21H30N7O17P3 + Oxygen_O2 + Squalene_C30H50 + H+_H → NADP+_C21H29N7O17P3 + H2O_H2O + (S)-2,3-Epoxysqualene_C30H50O  (cytosol)
   Genes: PICST_75910

119. squalene synthase
   NADPH_C21H30N7O17P3 + 2 trans,trans-Farnesyl diphosphate_C15H28O7P2 + H+_H ⇌ NADP+_C21H29N7O17P3 + Squalene_C30H50 + 2 Diphosphate_P2H4O7  (cytosol)
   Genes: PICST_83429

120. NADP+ 2'-phosphohydrolase
   NADP+_C21H29N7O17P3 + H2O_H2O → Orthophosphate_H3PO4 + NAD+_C21H28N7O14P2  (cytosol)
   Genes: PICST_74933 or PICST_82137

121. D-glyceraldehyde-3-phosphate:NAD+ oxidoreductase (phosphorylating)
   Orthophosphate_H3PO4 + D-Glyceraldehyde 3-phosphate_C3H7O6P + NAD+_C21H28N7O14P2 ⇌ 3-Phospho-D-glyceroyl phosphate_C3H8O10P2 + NADH_C21H29N7O14P2 + H+_H  (cytosol)
   Genes: PICST_76518 or PICST_85794 or PICST_87252

122. ATP:3-phospho-D-glycerate 1-phosphotransferase
   ATP_C10H16N5O13P3 + 3-Phospho-D-glycerate_C3H7O7P ⇌ ADP_C10H15N5O10P2 + 3-Phospho-D-glyceroyl phosphate_C3H8O10P2  (cytosol)
   Genes: PICST_78267

123. ATP:pyruvate 2-O-phosphotransferase
   ADP_C10H15N5O10P2 + Phosphoenolpyruvate_C3H5O6P → ATP_C10H16N5O13P3 + Pyruvate_C3H4O3  (cytosol)
   Genes: PICST_83166

124. L-2-Aminoadipate-6-semialdehyde:NAD+ 6-oxidoreductase
   L-2-Aminoadipate_C6H11NO4 + ATP_C10H16N5O13P3 → L-2-Aminoadipate adenylate_C16H23N6O10P + Diphosphate_P2H4O7  (cytosol)
   Genes: PICST_68020

125. L-2-Aminoadipate-6-semialdehyde:NAD(P)+ 6-oxidoreductase
   L-2-Aminoadipate adenylate_C16H23N6O10P + Holo-Lys2_HSR → AMP_C10H14N5O7P + alpha-Aminoadipoyl-S-acyl enzyme_C6H10NO3SR  (cytosol)
   Genes: PICST_68020

126. L-2-Aminoadipate-6-semialdehyde:NAD(P)+ 6-oxidoreductase
   alpha-Aminoadipoyl-S-acyl enzyme_C6H10NO3SR + NADH_C21H29N7O14P2 + H+_H → Holo-Lys2_HSR + L-2-Aminoadipate 6-semialdehyde_C6H11NO3 + NAD+_C21H28N7O14P2  (cytosol)
   Genes: PICST_68020

127. L-2-Aminoadipate-6-semialdehyde:NAD+ 6-oxidoreductase
   L-2-Aminoadipate 6-semialdehyde_C6H11NO3 + H2O_H2O + NAD+_C21H28N7O14P2 → L-2-Aminoadipate_C6H11NO4 + NADH_C21H29N7O14P2 + H+_H  (cytosol)
   Genes: PICST_68020

128. L-2-aminoadipate:2-oxoglutarate aminotransferase
   L-Glutamate_C5H9NO4 + 2-Oxoadipate_C6H8O5 ⇌ 2-Oxoglutarate_C5H6O5 + L-2-Aminoadipate_C6H11NO4  (cytosol)
   Genes: PICST_66767